Possible Homo sapiens genes, matched automatically to the figure's text: PARP1, PARP2, PARP3, TIPARP, PARP6, PARP8, PARP10, PARP15, PARP4, TNKS, PARP14, PARP16, PARP11, PARP12, TNKS2, PARP9

Caption: The function of miR-29b-3p and WISP1 in IR-induced apoptosis. miR-29b-3p expression is upregulated in LNCaP cells in response to IR. Elevated miR-29b-3p suppresses WISP1 expression by directly targeting the 3'-UTR of WISP1 mRNA, which then activates the mitochondrial apoptosis pathway by suppressing Bcl-XL expression, but activating Caspase 3 and PARP, resulting in increased LNCaP cell apoptosis.
Paper: MicroRNA-29b-3p enhances radiosensitivity through modulating WISP1-mediated mitochondrial apoptosis in prostate cancer cells. Aihong Mao, et al. J Cancer. 2020;11(21):6356-6364. PMC7532503, F6
Pathway figure: Function of miR-29b-3p and WISP1 in IR-induced apoptosis
